Type: peptide

Targets:
V1A receptor [Avpr1a] (agonist, full agonist; pKi 6.1; rat; PMID 7774575)
V2 receptor [AVPR2] (agonist, full agonist; pKi 7.3-7.6; human; PMID 7774575, 9792651)
V2 receptor [Avpr2] (agonist, full agonist; pKi 8.3; rat; PMID 9792651)

Ligand: DAVP